# DNM1 (dynamin 1)

Organism: Homo sapiens
Source: PhosphoSitePlus regulatory sites

Modified sites with a known effect (1):
- S774 phosphorylation: SVPAGRRsPTSSPTP | function: activity, induced; activity, inhibited | process: endocytosis, induced; endocytosis, inhibited | PMID 26139537; 29695509

Protein type: EC 3.6.5.5; Hydrolase; Microtubule-binding; Motility/polarity/chemotaxis; Motor; Vesicle
UniProt: Q05193
